MNXR159315: 2-lysophosphatidylcholine O-acyl transferase (16:0/20:3(8Z,11Z,14Z))

Reaction: 1-16:0-2-lysophosphatidylcholine + (8Z,11Z,14Z)-eicosatrienoyl-CoA = Phosphatidylcholine(16:0/20:3(8Z,11Z,14Z)) + CoA
Not balanced or not checked.

The same reaction in each source database:
- BiGG LPCAT_PALM_DGLA_sn2_c (2-lysophosphatidylcholine O-acyl transferase (16:0/20:3(8Z,11Z,14Z))): Coenzyme A + Phosphatidylcholine(16:0/20:3(8Z,11Z,14Z)) = Dihomo-gamma-linolenyl coenzyme A + 1-16:0-2-lysophosphatidylcholine
